Pathway figure: Schematic diagram showing the proposed role of DHCR24 in promoting cancer via modulating the TGFB1 pathway
Paper: 3β-Hydroxysterol Δ24-Reductase Promotes Ovarian Cancer Progression by Activating the TGF-β1/Smad2/3 Signaling Pathway. Wenjing Liao, et al. Oncol Res. 2025;33(10). PMC12494117, F9
Possible Mus musculus genes, matched automatically to the figure's text: Smad3, Smad2, Smad4, Dhcr24, Tbr1

Caption: Schematic diagram showing the proposed role of DHCR24 in promoting cancer via modulating the TGF-β1 pathway
